Relations of Homo sapiens FBXW12 in Comparative Toxicogenomics Database, through Pathway Commons
Gene-to-gene relations here were derived automatically, often by joining two papers through a shared chemical. They need not mean that one gene acts on the other.

FBXW12 is affected by Arsenic [PMID 25304211]; CGP 52608 [PMID 28238834]; Glucose [PMID 36073553]; benzo[a]pyrene [PMID 27901495]; ethylparaben [PMID 37690743]; formaldehyde [PMID 23649840]; lead diacetate [PMID 22839698]; propanal [PMID 26079696]; rotenone [PMID 29955902]; zinc protoporphyrin [PMID 22839698].
FBXW12 is in a complex with RORA.